Ortholog: protein tyrosine kinase modulator
KEGG ortholog K25590
Symbol: epsF

## Functional classification
  KEGG Orthology (KO) > Brite Hierarchies > Protein families: signaling and cellular processes > Transporters
  Transporters > Other transporters > Accessory factors involved in transport

## Cross-references
  COG: COG3206
  TC: 8.A.3

## References
  Yoshida T et al. Genes involved in the synthesis of the exopolysaccharide methanolan by the obligate methylotroph Methylobacillus sp strain 12S. Microbiology (Reading) 149:431-444 (2003) PMID:12624205
